Reaction: formate (MNXM39) + 2 NADP(+) (MNXM5) + a long-chain alkane + H2O (WATER) = a long-chain fatty aldehyde (MNXM726973) + O2 (MNXM735438) + 2 NADPH (MNXM738702)
Not balanced or not checked.
Compounds:
- formate (MNXM39; chebi:15740), CHO2, charge -1, SMILES [H]C(=O)[O-]
- NADP(+) (MNXM5; chebi:58349), C21H25N7O17P3, charge -3, SMILES NC(=O)C1=CC=C[N+]([C@@H]2O[C@H](COP(=O)([O-])OP(=O)([O-])OC[C@H]3O[C@@H](N4C=NC5=C4N=CN=C5N)[C@H](OP(=O)([O-])[O-])[C@@H]3O)[C@@H](O)[C@H]2O)=C1
- a long-chain alkane (named as in the source reaction)
- H2O (WATER; mnx:WATER), H2O, charge 0, SMILES [H]O[H]
- a long-chain fatty aldehyde (MNXM726973; metacycM:Long-Chain-Aldehydes), C13H25O*, charge 0, SMILES [*]CCCCCCCCCCCCC=O
- O2 (MNXM735438; chebi:15379), O2, charge 0, SMILES O=O
- NADPH (MNXM738702; chebi:57783), C21H26N7O17P3, charge -4, SMILES NC(=O)C1=CN([C@@H]2O[C@H](COP(=O)([O-])OP(=O)([O-])OC[C@H]3O[C@@H](N4C=NC5=C4N=CN=C5N)[C@H](OP(=O)([O-])[O-])[C@@H]3O)[C@@H](O)[C@H]2O)C=CC1

The same reaction in each source database:
- MetaCyc: a long-chain fatty aldehyde + dioxygen + 2 NADPH + H+ => a long-chain alkane + formate + H2O + 2 NADP+

Names: aldehyde oxygenase (deformylating)
EC numbers: 4.1.99.5 (aldehyde oxygenase (deformylating))
Source identifiers: MetaCyc RXN-13262
MetaNetX MNXR117983
